phosphoramidon
Homo sapiens, Comparative Toxicogenomics Database, MeSH C008890

Interactions in context:
- phosphoramidon inhibits the reaction [NTS protein results in increased phosphorylation of and results in increased activity of AKT1 protein] (PMID 15177934)
- phosphoramidon inhibits the reaction [NTS protein results in increased phosphorylation of and results in increased activity of EGFR protein] (PMID 15177934)
- KEL protein alternative form binds to and affects the metabolism of phosphoramidon (PMID 15769748)
- phosphoramidon inhibits the reaction [NTS protein results in increased phosphorylation of and results in increased activity of MAPK1 protein] (PMID 15177934)
- phosphoramidon inhibits the reaction [NTS protein results in increased phosphorylation of and results in increased activity of MAPK3 protein] (PMID 15177934)
